Luteinizing hormone complex
Organism: Homo sapiens
Complex Portal accession: CPX-6097
Also called: Lutropin; LSH complex; Interstitial cell-stimulating hormone complex
Assembly: Heterodimer

Glycoprotein hormone synthesized and secreted by gonadotropic cells in the anterior pituitary gland. An acute rise in levels of LH triggers ovulation and development of the corpus luteum in females. In males, it stimulates Leydig cell production of testosterone. It acts synergistically with the follicle-stimulating hormone complex (CPX-665). A member of the family of pituitary glycoprotein hormones that play key roles in human fertility.

Gene Ontology: hormone activity (GO:0005179); hormone-mediated signaling pathway (GO:0009755); hormone receptor binding (GO:0051427); pituitary gonadotropin complex (GO:0061696)

Components:
- CGA (Glycoprotein hormones alpha chain, UniProt P01215), 1 copy
- LHB (Lutropin subunit beta, UniProt P01229), 1 copy

Reactome: R-HSA-378969, R-HSA-6793934, R-HSA-6793931
Evidence: biological system reconstruction evidence based on inference from background scientific knowledge used in manual assertion (ECO:0005547)
References: PMID 25280580